Role of Foxo proteins in cardiac hypertrophy
Foxo Transcription Factors Blunt Cardiac Hypertrophy by Inhibiting Calcineurin Signaling. Yan G. Ni, et al. Circulation. ;114(11):1159-1168. PMC4118290, F8

Role of Foxo proteins in cardiac hypertrophy. Neuro-hormonal activation or hemodynamic stress induces Foxo phosphorylation and consequent Foxo inhibition through the PI3K/Akt pathway. Activation of Foxo inhibits hypertrophic growth, at least in part, by blunting calcineurin-mediated pro-growth pathways.
